Pathway figure: Advancements in Phosphodiesterase 5 Inhibitors: Unveiling Present and Future Perspectives
Paper: Advancements in Phosphodiesterase 5 Inhibitors: Unveiling Present and Future Perspectives. Ahmed K. ElHady, et al. Pharmaceuticals (Basel). 2023 Sep;16(9):1266. PMC10536424, F4

Caption: Emerging central nervous system (CNS)-related indications of PDE5 inhibitors. In Alzheimer’s disease (AD) and cognitive deficiency disease models, PDE5 inhibition increases presynaptic cGMP levels, which, through PKG activation, enhances the release of glutamate and activates N-methyl-D-aspartate receptors (NMDAR). On the other hand, postsynaptic PKG activates transcription factor cyclic adenosine monophosphate (cAMP) response element-binding element (CREB), promoting neurotransmission, synaptic plasticity and memory consolidation. PKG also activates the PI3K/AKT signaling pathway that mediates neuroprotection via the inhibition of apoptosis and also suppresses tau hyper-phosphorylation via inhibition of glycogen synthase kinase-3 beta (GSK3β). Elevated cGMP levels exhibit other cognitive enhancement mechanisms, such as vasodilation, which improves or maintains cerebrovascular endothelial function, preventing Aβ amyloid accumulation, rise in acetylcholine (ACh) and brain-derived neurotrophic factor (BDNF) levels in the cortex, striatum, and other areas of the brain, facilitation of neurogenesis, suppression of neuroinflammation and oxidative stress, all averting neuronal loss. In strokes, PDE5-Is could induce angiogenesis and neurogenesis and enhance cerebral blood flow to ischemic regions. PDE5-Is have anxiolytic effects in part due to enhanced oxytocin release. Moreover, PDE5-Is can promote efficient reconstitution of the myelin sheath and govern the Inflammatory processes involved in demyelination models of multiple sclerosis. PDE5-Is are also beneficial in noise-induced hearing loss via activating cGMP/protein kinase cGMP-dependent 1/poly (ADP-ribose) polymerase (cGMP/PRKG1/PARP) signaling in response to traumas in cochlea sensory cells. PDE5-Is exhibit pain-relieving effects in neuropathic pain models via enhanced release of gamma-aminobutyric acid (GABA). P = phosphorylation.
